ANAPC2 (anaphase promoting complex subunit 2)
Signalling relations curated in SPIKE. Organism: Homo sapiens.

Member of: APC/C (complex)
Interacts with: SMAD2 (Y2H) [PMID 15231748]; CDC27 (Y2H) [PMID 17145710]; MAGEB2 (Y2H) [PMID 17145710]; PSTPIP1 (Y2H) [PMID 17145710]; MED19 (Y2H) [PMID 17145710]; GAPDH (IP) [PMID 16713569]; USP7 (IP) [PMID 16713569]; UBE2C (IP) [PMID 16189514]; DVL1 [PMID 19805045]